Organism: Homo sapiens
Source: miRTarBase
Content: experimentally tested microRNA to target interactions; genes are those of the organism named

Repressed targets with strong evidence (45):
- AKT3 (AKT serine/threonine kinase 3): Luciferase reporter assay; Luciferase reporter assay, PAR-CLIP; PMID 23233752, 20026422
- BCL2 (BCL2 apoptosis regulator): Luciferase reporter assay; Western blot; Luciferase reporter assay, qRT-PCR, Western blot (site ATCCAATCCTGTGCTGCTATCC); qRT-PCR, proteomics analysis, Luciferase reporter assay, Western blot, Microarray, Other, HITS-CLIP; qRT-PCR, proteomics analysis, Luciferase reporter assay, Western blot, Microarray, Other, HITS-CLIP (site AAUAUCCAAUCCUGUGCUGCUA); PMID 17707831, 19478946, 20876285, 16166262, 19903841, 26397135, 19815577, 32266559, 18931683, 18449891, 17894887, 21029776
- BDNF (brain derived neurotrophic factor): Luciferase reporter assay, qRT-PCR, Western blot; PMID 26581909
- BMI1 (BMI1 proto-oncogene, polycomb ring finger): Luciferase reporter assay, Western blot; Immunohistochemistry, Microarray, qRT-PCR, Western blot; Immunohistochemistry, Luciferase reporter assay, qRT-PCR, Western blot (site 5'ttTATACTTCTCTGTTGCTa3', 5'acttttaCATATATTGCTGTTa3'); PMID 19903841, 26717043, 26894855
- BRCA1 (BRCA1 DNA repair associated): Luciferase reporter assay (site UUUUGUAAAUGUUGUGCUGUUA); Luciferase reporter assay, Other; PMID 19144710, 20026422
- CADM1 (cell adhesion molecule 1): Reporter assay, qRT-PCR; PMID 18362358
- CARM1 (coactivator associated arginine methyltransferase 1): Luciferase reporter assay, qRT-PCR, Western blot (site AACGGACGTGACATGCTGCTT, AACGGACGTGACATCCAGGAT); PMID 24530761
- CCND1 (cyclin D1): qRT-PCR, Luciferase reporter assay, Western blot (site GACAGGCCGCAGCTCCATTTTCTTATTGCGCTGCTAC, ACATTGTTTGCTGCTAT); Luciferase reporter assay; Luciferase reporter assay, Western blot (site GCUGCUA, GAAAAGG); qRT-PCR, Luciferase reporter assay, Western blot, Other, CLASH, PAR-CLIP; PMID 19591824, 19549910, 18931683, 26993269, 19823025, 21933103
- CCND2 (cyclin D2): Luciferase reporter assay; Luciferase reporter assay, Other, CLASH, PAR-CLIP; PMID 19549910, 21933103
- CCNE1 (cyclin E1): qRT-PCR, Luciferase reporter assay, Western blot (site ACACCAGTGCGTGCTCCCGATGCTGCTAT, GATGAACTGTTTTGTAAGTGCTGCTAT); Luciferase reporter assay; immunohistochemistry, Luciferase reporter assay, Microarray, qRT-PCR; Luciferase reporter assay, qRT-PCR, Western blot (site AGUGCGUGCUCCCGAUGCUGCUA); Western blot; qRT-PCR, Luciferase reporter assay, Western blot, immunohistochemistry, Microarray, Other, HITS-CLIP, PAR-CLIP; PMID 19591824, 19549910, 19117988, 23900351, 26397135, 21933103
- CDC25A (cell division cycle 25A): Luciferase reporter assay; PMID 18949056
- CDKN2B (cyclin dependent kinase inhibitor 2B): Luciferase reporter assay, qRT-PCR; PMID 28214350
- CHEK1 (checkpoint kinase 1): Luciferase reporter assay, qRT-PCR, Western blot (site UCCUGGUGAAUAUAGUGCUGCUA); PMID 25594541
- CHUK (component of inhibitor of nuclear factor kappa B kinase complex): Luciferase reporter assay, qRT-PCR, Western blot (site CCCAAACCUAUGGAAGUUGUUGCUAUAC, AAUAUUCCUUUAUUUUGCUGCUUG); PMID 20711193
- CLCN3 (Cl-/H+ antiporter 3): Luciferase reporter assay, Microarray, Northern blot, qRT-PCR, Western blot; PMID 21880628
- CRKL (CRK like proto-oncogene, adaptor protein): Luciferase reporter assay, Microarray, Northern blot, qRT-PCR, Western blot; PMID 21880628
- CUL3 (cullin 3): HITS-CLIP, luciferasereporterassay, qrt-pcr, microarray (site GGGAAAATGTGAATGTGCTGCGT); PMID 31658856
- CXCL10 (C-X-C motif chemokine ligand 10): Luciferase reporter assay (site AUGGUCACCAAAUCAGCUGCUAC); PMID 26845678
- DMTF1 (cyclin D binding myb like transcription factor 1): Luciferase reporter assay, Reporter assay (site cacacacattgttgctgcta); PMID 15131085
- DRD1 (dopamine receptor D1): Luciferase reporter assay, Western blotting, qRT-PCR; PMID 31858826
- FGF7 (fibroblast growth factor 7): Luciferase reporter assay, qRT-PCR (site UCUGCUUAUAAAAUGGCUGCUA); PMID 21106054
- FOXO1 (forkhead box O1): Luciferase reporter assay, qRT-PCR, Western blot (site TGCTGCT, TGCTATC); PMID 24862853
- HMGA1 (high mobility group AT-hook 1): Luciferase reporter assay, qRT-PCR, Western blot; PMID 22139073
- HMGA2 (high mobility group AT-hook 2): Luciferase reporter assay, qRT-PCR, Western blot; PMID 22139073
- HSPA1B (heat shock protein family A (Hsp70) member 1B): Luciferase reporter assay (site TGCTGCT, GTAGTAG); PMID 24481955
- IFNG (interferon gamma): Luciferase reporter assay, qRT-PCR; PMID 22379033
- IL10RA (interleukin 10 receptor subunit alpha): Luciferase reporter assay, Microarray, qRT-PCR, Western blot; PMID 26631117
- KLF4 (KLF transcription factor 4): Western blot; Western blot, qrt-pcr; PMID 23867820, 32733962
- MN1 (MN1 proto-oncogene, transcriptional regulator): Luciferase reporter assay, Microarray, Northern blot, qRT-PCR, Western blot; PMID 21880628
- MYB (MYB proto-oncogene, transcription factor): Luciferase reporter assay, Western blot (site CAAAUGAAAAACGUUUUUUGCUGCUAU, GGUCUUAGCCUGUAGACAUGCUGCUA); Luciferase reporter assay, Microarray, qRT-PCR (site AUGAAAAACGUUUUUUGCUGCUA); Luciferase reporter assay, qRT-PCR, Western blot (site UGCUGCU, GGTTACG); Luciferase reporter assay, Western blot, Microarray, qRT-PCR, Other; PMID 18818396, 21205891, 28337280, 26265888, 18925646
- PHF19 (PHD finger protein 19): PAR-CLIP, luciferasereporterassay, westernblotting, qrt-pcr; PMID 32312841
- PHLPP1 (PH domain and leucine rich repeat protein phosphatase 1): Luciferase reporter assay, Northern blot, qRT-PCR, Western blot (site auucucuuuacuaguugcugcug, auucucuuuacuagucacgtgcg); PMID 24337069
- PURA (purine rich element binding protein A): Luciferase reporter assay; PMID 22835829
- RECK (reversion inducing cysteine rich protein with kazal motifs): GFP reporter assay, qRT-PCR (site aaucuuuaaaccaauugcugcua, aaucuuuaaaccaauuccaggua); PMID 23176145
- REPIN1 (replication initiator 1): Luciferase reporter assay, Western, qRT-PCR (site GUGUUUGGUAAUACACGACGAU); PMID 24285725
- RET (ret proto-oncogene): Flow, Luciferase reporter assay; Flow, Luciferase reporter assay, westernblotting, qrt-pcr (site UGACAGCAGAGGCUUUGCUGCUG); PMID 23022987, 31496725
- SOX5 (SRY-box transcription factor 5): Luciferase reporter assay, Western blot (site AAUGCCAGUAAUUCAGCUGCUAC); PMID 25305446
- TNFAIP1 (TNF alpha induced protein 1): Luciferase reporter assay, qRT-PCR, Western blot; PMID 26261520
- TP53 (tumor protein p53): Immunoblot, Luciferase reporter assay; PMID 21205967
- TSPYL2 (TSPY like 2): Luciferase reporter assay; PMID 19478946
- UCP2 (uncoupling protein 2): Luciferase reporter assay, qRT-PCR (site CCUCUCCUGCUGCUG); PMID 21146880
- VEGFA (vascular endothelial growth factor A): ELISA, Luciferase reporter assay (site GATTCGCCATTTTATTTTTCTTGCTGCTA); Luciferase reporter assay, qRT-PCR, Western blot (site CCAUUUUAUUUUUCUUGCUGCUA, UUCAGGACAUUGCUGUGC); Luciferase reporter assay; Chromatin immunoprecipitation, Immunoblot, Immunohistochemistry, Luciferase reporter assay, Microarray, qRT-PCR; ELISA, Flow, Immunohistochemistry, Luciferase reporter assay, qRT-PCR, Western blot (site CCAUUUUAUUUUUCUUGCUGCUA, CCAUUUUAUUUUUCUACGACGAU); PMID 18320040, 23104180, 23233752, 27322147, 27916780
- WEE1 (WEE1 G2 checkpoint kinase): Luciferase reporter assay, qRT-PCR, Western blot (site CCACUGUGGUGGUGUGCUGCUU); PMID 25594541
- WNT3A (Wnt family member 3A): Luciferase reporter assay; Luciferase reporter assay, qRT-PCR (site UAAUGUUAUAUCUGAUGCUGCUA); PMID 18931683, 21106054
- YAP1 (Yes1 associated transcriptional regulator): Flow, Luciferase reporter assay, qRT-PCR, Western blot (site CUCUUCCUUGUCCAUUGCUGCUG, CUUCUCCUGGCAAAAGCUGCUAU); PMID 25743273

Tested and not found to be a functional target (3):
- BACE1 (beta-secretase 1): Luciferase reporter assay, Reporter assay;Other; PMID 18434550
- TMEM184B (transmembrane protein 184B): Luciferase reporter assay, Reporter assay; PMID 15131085
- APP (amyloid beta precursor protein): Luciferase reporter assay; PMID 19110058

Weak evidence from CLASH, PMID 23622248 (40):
ACVR1B, ASNSD1, ATF2, ATP6AP1, BRWD1, BTRC, CABIN1, CALD1, CCNYL1, CCT6B, CHD4, CLCC1, CNN3, DSTYK, FASN, FBXO3, GCLM, GDI2, H2BC12, IKBKG, KIF1A, MAPK6, MYBL1, NAB1, NOP2,
ODC1, PCF11, PDHX, PLA2G2D, PRDX3, PREB, PSMC4, PTAR1, RGPD5, RPP30, SEC63, SNX6, TMEM214, TRIM28, TTC1

Weak evidence from HITS-CLIP, PMID 19536157 (6):
SYNRG RAB15 ARHGAP32 ADORA3 PPIP5K2 SLC35E2B

Weak evidence from HITS-CLIP, PMID 22473208 (217):
CCNT2, SUN1, NCOR2, UBN2, CDCA4, DICER1, UBE4A, REXO1, IRF4, PTPRJ, ARHGAP12, ILRUN, STXBP3, TBC1D20, RAB11FIP2, TBPL1, CDK17, PNPO, PPIL1, ENTPD1, CBX4, MYO5A, SHOC2, WIPI2, SLC25A29,
TUBB, CSDE1, KLHDC10, KIF23, STX17, ARCN1, CDV3, BSG, ASXL1, NOTCH2, BHLHE40, RPS6KA3, TBL1XR1, PSAT1, AP3M1, GANAB, KIF3B, HMBOX1, PCMT1, POU2AF1, ATP13A3, SMAD3, PDIK1L, SIK1, PRMT2IP,
TECPR2, ARIH1, NOL4L, NUFIP2, SKI, FRYL, RNF138, RNPS1, XTBD1, AFF4, DCTN5, RASSF5, ZBTB33, GGA3, ATG9A, USP31, GPATCH8, TBCCD1, ASH1L, RNF38, NR2C2, BCL7A, DDX3Y, ZBTB5, GABARAP,
AMER1, LRRC57, CALU, ETFRF1, ACTR2, TLE4, TM9SF2, IFT74, TNFSF9, PEX12, TBC1D14, BTG2, CHMP3, CDKN1A, FOXK1, PHC3, LRPPRC, CBFA2T3, CPEB3, VPS26C, NUP50, UBE3C, KLC2, GNB1, SELENOI,
SSRP1, PEX13, ANKRD13B, SLC25A22, ACOX1, UBE2Q1, KIF5B, SCAMP5, PAFAH1B1, PANK1, MAPKAPK2, ITPR1, LSM11, TMEM109, CYB561A3, OTUB1, CREG1, SLC25A12, TLK1, LITAF, PSKH1, SLC7A5, TMEM69, CPNE1, POLE4,
SRPRB, ETNK1, TRAM1, TFB1M, HAPSTR1, RCOR1, PPP6C, FLOT2, C2orf42, ZNF622, MCM3AP-AS1, PRKCD, SPRED1, AKAP11, PGD, E2F3, MTMR4, EZH1, TASP1, LRIF1, MINK1, ENTPD6, RAB40B, CAMSAP1, PIP4P1,
CYLD, CDS2, SUPT16H, DNAJC9, CDC27, MIB1, CDC37L1, PRRC2C, HYOU1, CREBRF, SLC9A1, USP3, TKTL1, NUCKS1, SRPRA, TNRC6B, IER2, PLAG1, RPL36, SPTLC1, OGT, RAD23B, B4GALT1, UBE2Q2, MRPL40,
TIMM13, IRAK1BP1, ENTPD7, PNISR, TMEM135, VPS33B, E2F7, MAFK, TMEM138, ARHGDIA, SIRT4, GSK3B, TCF3, CUL2, KATNAL1, MLXIP, RHOV, PSMB5, VCL, ZNF91, DPP8, GRAMD2B, MLLT6, EDC3, TET3,
SMURF1, N4BP1, SLC9A6, RAP2C, MIGA1, SRPK1, MED11, RELT, SEPTIN2, RNMT, RNH1, RPS5, SNX11, COP1, CPEB2, TADA2B, U2SURP

Weak evidence from HITS-CLIP, PMID 23313552 (7):
OCRL, PPP1R11, SLCO3A1, NEGR1, HNRNPA1L2, HNRNPA1, MCFD2

Weak evidence from HITS-CLIP, PMID 23706177 (3):
DCAF17 GLP2R RS1

Weak evidence from HITS-CLIP, PMID 23824327 (9):
ADRA2B, ANKMY1, ANKRD36, BSPRY, C3orf36, EIF2B2, GPRC5A, KLHL40, TRAK1

Weak evidence from HITS-CLIP, PMID 27418678 (1):
- ZNF284 (zinc finger protein 284)

Weak evidence from Microarray, PMID 18362358 (52):
ANAPC16, ASXL2, CARD8, CDC14B, CEP63, CPAP, CREBL2, DEMA1, DIPK1A, ECHDC1, GOLGA5, GOLPH3L, GTF2H1, H3-3B, HACE1, HDHD2, HERC6, HPF1, HSDL2, HSP90B1, HSPA1A, JUN, LDAH, LYSET, MCL1,
MSH2, MTNAP1, NIPAL2, NT5DC1, OMA1, OSGEPL1, PABIR3, PDCD6IP, PHKB, PMS1, PNN, PRIM1, PRIMPOL, PWWP2A, RAD51C, RHOT1, RIDA, RNASEL, SLC35A1, SLC35B3, TIA1, TRMT13, UGDH, UGP2, VPS45,
WIPF1, ZNF559

Weak evidence from Microarray, qRT-PCR, , PMID 24397367 (1):
- KLF6 (KLF transcription factor 6)

Weak evidence from Microarray, qRT-PCR, PMID 17260024 (1):
NFKB1

Weak evidence from Microarray, qRT-PCR, PMID 18362358 (1):
SKAP2

Weak evidence from PAR-CLIP, HITS-CLIP, PMID 21572407 (4):
- KPNA3 (karyopherin subunit alpha 3)
- RNF149 (ring finger protein 149)
- SOWAHC (sosondowah ankyrin repeat domain family member C)
- UBR3 (ubiquitin protein ligase E3 component n-recognin 3)

Weak evidence from PAR-CLIP, PMID 20371350 (54):
SERBP1, CDADC1, ARMC12, RASEF, CBX2, MTMR3, THRAP3, FZD9, LANCL1, TUBB2A, CLEC2D, VAV2, DLGAP3, ZBTB16, WNK3, YWHAH, TGFBR3, TRMT9B, MAP3K7, RIF1, USP15, NCKAP1, CCDC88C, STRADB, XKR7,
OSBPL3, AHNAK2, RAPH1, TTLL5, PPM1A, SETD1B, HNRNPA2B1, CCDC80, CAPZA2, PAFAH1B2, ACVR2A, MTFR1L, SMDT1, PLPBP, CMTM4, ZFP28, ZNF391, BAG4, UBE2H, KLHL15, CHMP4B, AGO4, SCAMP4, GNG12, KRT33B,
MSANTD4, CCNT1, RAB3IP, PDIA6

Weak evidence from PAR-CLIP, PMID 21572407 (92):
AMOT ANAPC13 AP5Z1 ATP5MC3 B3GNT2 BAZ2A BTN3A3 C11orf24 CA8 CACUL1 CANX CCDC83 CD2AP CDC42SE2 CLIP4 CLSPN CNKSR3 CRK CTDSPL CYP26B1 DECR1 DNAJC10 EPM2AIP1 EXT1 FAM229B
FBXL20 FCF1 FKBP1A FYRD1 GABPA GALNT1 GNAT1 GOSR1 GPR27 GRB2 GSG1 H2BC21 HCFC2 HIGD1A HOXA10 HOXC8 ITGA2 KANK1 KPNA1 LRRFIP2 LURAP1L MAP4K2 MBD4 MKX MTHFR
OSCAR PAG1 PAK2 PDCD1 PHLPP2 PLEKHA1 PLPP3 PNRC2 POLDIP3 PPP2R5C PRDM4 PRKAA1 PRSS21 PTPRD RAB23 RACGAP1 RALGAPB RPL14 RTN4 RUNX1T1 SALL1 SLC29A1 SSU72 SZRD1 TAF13
TAOK1 TARBP2 TM7SF3 TMEM161B TPM3 UGT2B4 USP48 YIPF6 YRDC YWHAQ ZBTB10 ZDHHC16 ZNF267 ZNF275 ZNF449 ZNF585B ZNF704

Weak evidence from PAR-CLIP, PMID 22012620 (2):
SNTB2, EFNB2

Weak evidence from PAR-CLIP, PMID 22100165 (6):
SIDT2, LUC7L3, ASCC1, TLL1, ZNRF3, DMRT2

Weak evidence from PAR-CLIP, PMID 22291592 (2):
CD180 MATCAP2

Weak evidence from PAR-CLIP, PMID 23446348 (54):
- AKR1B10 (aldo-keto reductase family 1 member B10)
- ASGR2 (asialoglycoprotein receptor 2)
- ATAD5 (ATPase family AAA domain containing 5)
- ATG14 (autophagy related 14)
- AXIN2 (axin 2)
- C1orf21 (chromosome 1 open reading frame 21)
- CASK (calcium/calmodulin dependent serine protein kinase)
- CBX6 (chromobox 6)
- CCNE2 (cyclin E2)
- CDK1 (cyclin dependent kinase 1)
- CHIC1 (cysteine rich hydrophobic domain 1)
- CRIM1 (cysteine rich transmembrane BMP regulator 1)
- DMPK (DM1 protein kinase)
- DYNLL2 (dynein light chain LC8-type 2)
- ELK4 (ETS transcription factor ELK4)
- EN2 (engrailed homeobox 2)
- FGF2 (fibroblast growth factor 2)
- FLCN (folliculin)
- GABARAPL1 (GABA type A receptor associated protein like 1)
- GPR180 (G protein-coupled receptor 180)
- HAUS3 (HAUS augmin like complex subunit 3)
- HNRNPDL (heterogeneous nuclear ribonucleoprotein D like)
- JARID2 (jumonji and AT-rich interaction domain containing 2)
- LAMP2 (lysosome associated membrane protein 2)
- LUZP1 (leucine zipper protein 1)
- MSL1 (MSL complex subunit 1)
- NNT (nicotinamide nucleotide transhydrogenase)
- PAGR1 (PAXIP1 associated glutamate rich protein 1)
- PHKA1 (phosphorylase kinase regulatory subunit alpha 1)
- PI4K2B (phosphatidylinositol 4-kinase type 2 beta)
- PIK3R1 (phosphoinositide-3-kinase regulatory subunit 1)
- PIM1 (Pim-1 proto-oncogene, serine/threonine kinase)
- PLRG1 (pleiotropic regulator 1)
- POM121C (POM121 transmembrane nucleoporin C)
- PPIG (peptidylprolyl isomerase G)
- RAMAC (RNA guanine-7 methyltransferase activating subunit)
- RARB (retinoic acid receptor beta)
- RCAN3 (regulator of calcineurin 3)
- RIMS3 (regulating synaptic membrane exocytosis 3)
- SBNO1 (strawberry notch homolog 1)
- SESTD1 (SEC14 and spectrin domain containing 1)
- SLC2A3 (solute carrier family 2 member 3)
- SNX16 (sorting nexin 16)
- SRSF1 (serine and arginine rich splicing factor 1)
- TMEM100 (transmembrane protein 100)
- TMEM245 (transmembrane protein 245)
- TRIM35 (tripartite motif containing 35)
- USP42 (ubiquitin specific peptidase 42)
- YTHDC1 (YTH N6-methyladenosine RNA binding protein C1)
- ZBTB34 (zinc finger and BTB domain containing 34)
- ZFHX4 (zinc finger homeobox 4)
- ZNF620 (zinc finger protein 620)
- ZNF691 (zinc finger protein 691)
- ZNRF2 (zinc and ring finger 2)

Weak evidence from PAR-CLIP, PMID 23592263 (59):
C1orf226, CPSF7, SEC24A, ACTR3B, DOCK11, TM4SF1, NFIC, IVNS1ABP, CSNK1E, HEYL, PEDS1-UBE2V1, ZNF460, PRKAR2A, FURIN, ZNF367, VSIR, ALDH3B1, EIF1AX, TPM2, TOB2, ABL2, CARD10, FGFR4, UBE2V1, CDK6,
NR6A1, PNPLA6, PEDS1, LAMC1, AVL9, EFTUD2, CHAC1, DYRK3, SLC39A9, ABCC6, CASKIN1, ABHD2, RUBCN, STK38, SH3BP4, AMOTL1, NAA25, REL, ATXN7L3B, HOXA3, IPPK, PHYHIP, RNF168, PISD, TFAP2A,
NAPG, SOCS5, BZW1, AGO2, PDE4D, RBPJ, HDGF, GNAL, TSC22D2

Weak evidence from PAR-CLIP, PMID 23708386 (2):
ZNRF1, RASSF2

Weak evidence from PAR-CLIP, PMID 24398324 (24):
- CEP55 (centrosomal protein 55)
- DDX3X (DEAD-box helicase 3 X-linked)
- DNAJA1 (DnaJ heat shock protein family (Hsp40) member A1)
- FZD6 (frizzled class receptor 6)
- HSPA4L (heat shock protein family A (Hsp70) member 4 like)
- HSPE1-MOB4 (HSPE1-MOB4 readthrough)
- L2HGDH (L-2-hydroxyglutarate dehydrogenase)
- LRIG2 (leucine rich repeats and immunoglobulin like domains 2)
- MOB4 (MOB family member 4, phocein)
- ODF2L (outer dense fiber of sperm tails 2 like)
- ORC4 (origin recognition complex subunit 4)
- PABIR2 (PABIR family member 2)
- PRICKLE2 (prickle planar cell polarity protein 2)
- RBBP6 (RB binding protein 6, ubiquitin ligase)
- RPRD2 (regulation of nuclear pre-mRNA domain containing 2)
- RPS6KB1 (ribosomal protein S6 kinase B1)
- SMAD7 (SMAD family member 7)
- SNRPB2 (small nuclear ribonucleoprotein polypeptide B2)
- SREK1 (splicing regulatory glutamic acid and lysine rich protein 1)
- SYPL1 (synaptophysin like 1)
- USP53 (ubiquitin specific peptidase 53)
- VPS4A (vacuolar protein sorting 4 homolog A)
- ZCCHC3 (zinc finger CCHC-type containing 3)
- ZMAT3 (zinc finger matrin-type 3)

Weak evidence from PAR-CLIP, PMID 26701625 (20):
- AURKAIP1 (aurora kinase A interacting protein 1)
- AP2B1 (adaptor related protein complex 2 subunit beta 1)
- CLU (clusterin)
- RUSF1 (RUS family member 1)
- FBXL18 (F-box and leucine rich repeat protein 18)
- HSPA8 (heat shock protein family A (Hsp70) member 8)
- DENND6A (DENN domain containing 6A)
- BCL2L12 (BCL2 like 12)
- POLR2E (RNA polymerase II, I and III subunit E)
- SEC61A1 (SEC61 translocon subunit alpha 1)
- DIAPH1 (diaphanous related formin 1)
- GATAD2A (GATA zinc finger domain containing 2A)
- SNCG (synuclein gamma)
- PLEKHB2 (pleckstrin homology domain containing B2)
- WDR13 (WD repeat domain 13)
- RPRD1B (regulation of nuclear pre-mRNA domain containing 1B)
- MAP2K3 (mitogen-activated protein kinase kinase 3)
- CLUH (CLUH binding protein of NUMT mRNA)
- KMT2D (lysine methyltransferase 2D)
- PPP6R3 (protein phosphatase 6 regulatory subunit 3)

Weak evidence from PAR-CLIP, PMID 27292025 (6):
- JPT2 (Jupiter microtubule associated homolog 2)
- RFK (riboflavin kinase)
- VOPP1 (VOPP1 WW domain binding protein)
- TXNIP (thioredoxin interacting protein)
- EPCIP (exosomal polycystin 1 interacting protein)
- CD274 (CD274 molecule)

Weak evidence from proteomics analysis, PMID 18362358 (3):
- TPI1 (triosephosphate isomerase 1)
- ACTR1A (actin related protein 1A)
- RAB9B (RAB9B, member RAS oncogene family)

Weak evidence from qRT-PCR, PMID 18362358 (2):
PDCD4 RAB21

Weak evidence from qRT-PCR, proteomics analysis, PMID 18362358 (1):
- WT1 (WT1 transcription factor)

Weak evidence from qRT-PCR;Other, PMID 20385127 (1):
DLK1

microRNA: hsa-miR-15a-5p
